Relations of Homo sapiens MIR3122 in Comparative Toxicogenomics Database, through Pathway Commons

MIR3122 is affected by Lactic Acid [PMID 30851411]; methylisothiazolinone [PMID 31629900].